Reaction catalysed:
- 3,6-anhydro-L-galactonate = 2-dehydro-3-deoxy-L-galactonate
Rhea reactions: 3,6-anhydro-L-galactonate = 2-dehydro-3-deoxy-L-galactonate (RHEA:21512)
Cofactors recorded on its proteins: Mg(2+) (2)

Swiss-Prot proteins (2 in 2 organisms):
- Streptomyces coelicolor (strain ATCC BAA-471 / A3(2) / M145): SCO3480 (Q9RKF7)
- Vibrio sp. (strain EJY3): Vejaci (H2IFX0)

This is EC 5.5.1.25, 3,6-anhydro-L-galactonate cycloisomerase.
Class: Isomerases (EC 5.-.-.-) > Intramolecular lyases (EC 5.5.-.-) > Intramolecular lyases (EC 5.5.1.-)
Comments:
- The enzyme, characterized from the marine bacteria Vibrio sp. EJY3 and Postechiella marina M091, is involved in a degradation pathway for 3,6-anhydro-alpha-L-galactopyranose, a major component of the polysaccharides of red macroalgae.
